Erlin2: innate immunity interactions
Curated in InnateDB. Organism: Mus musculus.

Eed interacts with Erlin2 (physical association). coimmunoprecipitation, stem cell, embryo, PMID 24457600; affinity chromatography technology, PMID 24457600